PSMA2 (proteasome (prosome, macropain) subunit, alpha type, 2)
Signalling relations curated in SPIKE. Organism: Homo sapiens.

- Interacts with: BCAR3 (Y2H) [PMID 17145710]; ATG5 (Y2H) [PMID 17145710]; HLA-C (Y2H) [PMID 17145710]; PSMD4 (IP) [PMID 16990800]; PSMA4 (Y2H) [PMID 15225636, 17145710]; PSMA3 (IP) [PMID 16713569]; PSMA7 (Y2H) [PMID 15225636, 17145710]; PSMA6 (Y2H) [PMID 17145710]; PSMA5 (Y2H) [PMID 17145710]; PSMB7 (Y2H) [PMID 17145710]; PSMB6 (Y2H) [PMID 17145710]; PSMB5 (Y2H) [PMID 17145710]; PSMB4 (Y2H) [PMID 17145710]; PSMB3 (Y2H) [PMID 17145710]; PSMB2 (Y2H) [PMID 17145710]; PSMB1 (Y2H) [PMID 17145710]; PSMB8 (Y2H) [PMID 17145710]; PSMB10 (Y2H) [PMID 17145710]; PSMB9 (Y2H) [PMID 17145710]; PSMC3 (IP) [PMID 16713569]; MPG (Y2H) [PMID 17145710]; VHL (Y2H) [PMID 17145710]; GORASP2 (IP) [PMID 16713569]; TNIK (Y2H) [PMID 17145710]; PSMD6 (Y2H) [PMID 17145710, 17353931]
- Interacts with: HUS1 (Y2H) [PMID 17145710, 17353931]; IKBKE (Y2H) [PMID 17145710]; PAK2 (Y2H) [PMID 17145710]; TRAF6 (Y2H) [PMID 17145710]; EIF1B (Y2H) [PMID 17145710]; PSMA1 (IP) [PMID 16713569]; KLHL8 (IP) [PMID 16713569]; NME2 (Y2H) [PMID 17145710, 17353931]